Pathway figure: Mechanism diagram of byakangelicin attenuating the progression of liver fibrosis
Paper: Byakangelicin protects against carbon tetrachloride–induced liver injury and fibrosis in mice. Xiaohe Li, et al. J Cell Mol Med. 2020 Aug;24(15):8623-8635. PMC7412405, F6

Caption: Mechanism diagram of byakangelicin attenuating the progression of liver fibrosis. byakangelicin inhibits the proliferation and activation of hepatic stellate cell by inhibiting the TGF/Smad3 signalling pathway and PDGF‐ERK, AKT and Stat3 signalling. In addition, byakangelicin could inhibit 4‐HNE–induced apoptosis and reduce death signalling through the ASK/JNK pathway in hepatocytes
